ALG11 (Homo sapiens): relations recorded in HumanCyc
The pairs below are inferred automatically from reactions and complexes. Any citations are for those, not for the pair itself.

ALG11 catalyses a step that follows the step catalysed by ALG2 [PMID 11278778, 12684507, 16878994, 19282279, 20080937, 22213132]; GMPPA [PMID 5946626, 11082198, 11278778, 20080937, 22213132]; GMPPB [PMID 5946626, 11082198, 11278778, 20080937, 22213132].
ALG11 catalyses a step that precedes the step catalysed by ALG3.
ALG11 controls consumption of GDP-alpha-D-mannose(2-) [PMID 11278778, 20080937, 22213132].